One subsystem of iYali, a genome-scale metabolic model of Yarrowia lipolytica: 22 reactions and 15 genes.

reaction | equation | compartment | EC | gene rule | PMID
5'-nucleotidase (CMP) | CMP + H2O -> cytidine + phosphate | cytoplasm | 3.1.3.- | YALI0F26785g | 11934891, 23670538
5'-nucleotidase (UMP) | H2O + UMP -> phosphate + uridine | cytoplasm | 3.1.3.- | YALI0F26785g | 11934891, 23670538
NAD kinase | ATP + NAD -> ADP + H+ + NADP(+) | cytoplasm | 2.7.1.23, 2.7.1.86 | YALI0E23991g or YALI0E27874g | 15978040
NAD kinase | ATP + NAD -> ADP + H+ + NADP(+) | mitochondrion | 2.7.1.23, 2.7.1.86 | YALI0E17963g or YALI0E23991g or YALI0E27874g | 15978040
NAD nucleosidase nuclear | H2O + NAD -> ADP-ribose + H+ + nicotinamide | nucleus | 3.5.1.- | YALI0C23034g or YALI0F11583g | 17482543
NAD synthase | ATP + deamido-NAD(+) + H2O + L-glutamine -> AMP + diphosphate + H+ + L-glutamate + NAD | nucleus | 6.3.5.1 | YALI0A20108g | 12771147
NADH kinase | ATP + NADH -> ADP + H+ + NADPH | cytoplasm | 2.7.1.23, 2.7.1.86 | YALI0E23991g or YALI0E27874g | 15978040
NADH kinase mitochondrial | ATP + NADH -> ADP + H+ + NADPH | mitochondrion | 2.7.1.23, 2.7.1.86 | YALI0E17963g or YALI0E23991g or YALI0E27874g | 15978040
NAPRtase | H+ + nicotinate + PRPP -> diphosphate + nicotinic acid D-ribonucleotide | mitochondrion | 6.3.4.21 | YALI0B00220g | -
nicotinamidase | H2O + nicotinamide -> ammonium + nicotinate | cytoplasm | 3.5.1.19 | YALI0A21153g | -
NAPRtase | H+ + nicotinate + PRPP -> diphosphate + nicotinic acid D-ribonucleotide | cytoplasm | 6.3.4.21 | YALI0B00220g | -
nicotinate-nucleotide adenylyltransferase | ATP + H+ + nicotinic acid D-ribonucleotide -> deamido-NAD(+) + diphosphate | cytoplasm | 2.7.7.1, 2.7.7.18 | YALI0E25652g | 15078171
NAD synthase | ATP + deamido-NAD(+) + H2O + L-glutamine -> AMP + diphosphate + H+ + L-glutamate + NAD | cytoplasm | 6.3.5.1 | YALI0A20108g | 12771147
purine-nucleoside phosphorylase (nicotinate) | nicotinate D-ribonucleoside + phosphate <-> alpha-D-ribose 1-phosphate + H+ + nicotinate | cytoplasm | 2.4.2.1 | YALI0F30129g | -
nicotinamide-nucleotide adenylyltransferase | ATP + H+ + NMN -> diphosphate + NAD | nucleus | 2.7.7.1, 2.7.7.18 | YALI0E25652g | 15078171
nicotinate-nucleotide diphosphorylase (carboxylating) | 2 H+ + PRPP + quinolinate -> carbon dioxide + diphosphate + nicotinic acid D-ribonucleotide | cytoplasm | 2.4.2.19 | YALI0E07073g | -
nicotinate-nucleotide diphosphorylase (carboxylating) | 2 H+ + PRPP + quinolinate -> carbon dioxide + diphosphate + nicotinic acid D-ribonucleotide | mitochondrion | 2.4.2.19 | YALI0E07073g | -
nicotinamide-nucleotide adenylyltransferase | ATP + H+ + NMN -> diphosphate + NAD | cytoplasm | 2.7.7.1, 2.7.7.18 | YALI0E25652g | 15078171
ribosylnicotinamide kinase | ATP + nicotinamide ribose -> ADP + H+ + NMN | cytoplasm | 2.7.1.173, 2.7.1.22 | YALI0B14729g | 15137942
nucleotidase (NMN) | H2O + NMN -> nicotinamide ribose + phosphate | cytoplasm | 3.1.3.5 | YALI0A08217g or YALI0C19866g | -
nucleotidase (nicotinate D-ribonucleotide) | nicotinate D-ribonucleotide + H2O -> nicotinate D-ribonucleoside + phosphate | cytoplasm | 3.1.3.5 | YALI0A08217g or YALI0C19866g | -
nicotinate riboside kinase | nicotinate D-ribonucleoside + ATP -> nicotinate D-ribonucleotide + ADP + H+ | cytoplasm | 2.7.1.22 | YALI0B14729g | -

Genes: YALI0F26785g, YALI0E23991g, YALI0E27874g, YALI0E17963g, YALI0C23034g, YALI0F11583g, YALI0A20108g, YALI0B00220g, YALI0A21153g, YALI0E25652g, YALI0E07073g, YALI0B14729g, YALI0F30129g, YALI0A08217g, YALI0C19866g

Subsystem: Nicotinate and nicotinamide metabolism